EC 3.4.14.10: tripeptidyl-peptidase II (BRENDA) (part 3 of 4)

kcat/KM:
- 0.0000038 mM-1 s-1 for Ala-Ala-Phe-4-nitroanilide (pH 6.2, 37°C, mutant H267A); Mus musculus [Eklund 2012b]
- 0.000005 mM-1 s-1 for Ala-Ala-Ala-4-nitroanilide (pH 6.2, 37°C, mutant H267A); Mus musculus [Eklund 2012b]
- 0.000006 mM-1 s-1 for Ala-Ala-Ala-4-nitroanilide (pH 7.6, 37°C, mutant D387G); Drosophila melanogaster [Eklund 2012b]
- 0.000006 mM-1 s-1 for Ala-Ala-Phe-4-nitroanilide (pH 7.6, 37°C, mutant D387G); Drosophila melanogaster [Eklund 2012b]
- 0.000007 mM-1 s-1 for Ala-Ala-Phe-4-nitroanilide (pH 7.6, 37°C, mutant H267A); Mus musculus [Eklund 2012b]
- 0.00001 mM-1 s-1 for Ala-Ala-Ala-4-nitroanilide (pH 6.7, 37°C, mutant H267A); Mus musculus [Eklund 2012b]
- 0.00001 mM-1 s-1 for Ala-Ala-Phe-4-nitroanilide (pH 7.3, 37°C, mutant H267A); Mus musculus [Eklund 2012b]
- 0.000011 mM-1 s-1 for Ala-Ala-Ala-4-nitroanilide (pH 7.0, 37°C, mutant H267A); Mus musculus [Eklund 2012b]
- 0.000012 mM-1 s-1 for Ala-Ala-Phe-4-nitroanilide (pH 7.3, 37°C, mutant D387G); Drosophila melanogaster [Eklund 2012b]
- 0.000013 mM-1 s-1 for Ala-Ala-Phe-4-nitroanilide (pH 6.7, 37°C, mutant H267A); Mus musculus [Eklund 2012b]
- 0.000014 mM-1 s-1 for Ala-Ala-Ala-4-nitroanilide (pH 7.6, 37°C, mutant H267A); Mus musculus [Eklund 2012b]
- 0.0000165 mM-1 s-1 for Ala-Ala-Phe-4-nitroanilide (pH 7.0, 37°C, mutant H267A); Mus musculus [Eklund 2012b]
- 0.00002 mM-1 s-1 for Ala-Ala-Ala-4-nitroanilide (pH 7.3, 37°C, mutant H267A); Mus musculus [Eklund 2012b]
- 0.000021 mM-1 s-1 for Ala-Ala-Ala-4-nitroanilide (pH 6.2, 37°C, mutant D387G); Drosophila melanogaster [Eklund 2012b]
- 0.000021 mM-1 s-1 for Ala-Ala-Ala-4-nitroanilide (pH 7.3, 37°C, mutant D387G); Drosophila melanogaster [Eklund 2012b]
- 0.000022 mM-1 s-1 for Ala-Ala-Phe-4-nitroanilide (pH 6.7, 37°C, mutant D387G); Drosophila melanogaster [Eklund 2012b]
- 0.000023 mM-1 s-1 for Ala-Ala-Phe-4-nitroanilide (pH 7.0, 37°C, mutant D387G); Drosophila melanogaster [Eklund 2012b]
- 0.00003 mM-1 s-1 for Ala-Ala-Ala-4-nitroanilide (pH 6.7, 37°C, mutant D387G); Drosophila melanogaster [Eklund 2012b]
- 0.00003 mM-1 s-1 for Ala-Ala-Phe-4-nitroanilide (pH 6.2, 37°C, mutant D387G); Drosophila melanogaster [Eklund 2012b]
- 0.000036 mM-1 s-1 for Ala-Ala-Ala-4-nitroanilide (pH 7.0, 37°C, mutant D387G); Drosophila melanogaster [Eklund 2012b]
- 0.000138 mM-1 s-1 for Ala-Ala-Ala-4-nitroanilide (pH 6.4, 37°C); Homo sapiens [Eklund 2012b]
- 0.00016 mM-1 s-1 for Ala-Ala-Ala-4-nitroanilide (pH 8.3, 37°C); Homo sapiens [Eklund 2012b]
- 0.00019 mM-1 s-1 for Ala-Ala-Phe-4-nitroanilide (pH 6.4, 37°C); Drosophila melanogaster [Eklund 2012b]
- 0.00023 mM-1 s-1 for Ala-Ala-Ala-4-nitroanilide (pH 8.3, 37°C); Mus musculus [Eklund 2012b]
- 0.00023 mM-1 s-1 for Ala-Ala-Phe-4-nitroanilide (pH 6.4, 37°C); Homo sapiens [Eklund 2012b]
- 0.00025 mM-1 s-1 for Ala-Ala-Phe-4-nitroanilide (pH 8.3, 37°C); Homo sapiens [Eklund 2012b]
- 0.00028 mM-1 s-1 for Ala-Ala-Ala-4-nitroanilide (pH 7.6, 37°C); Homo sapiens [Eklund 2012b]
- 0.0003 mM-1 s-1 for Ala-Ala-Ala-4-nitroanilide (pH 6.8, 37°C); Homo sapiens [Eklund 2012b]
- 0.0003 mM-1 s-1 for Ala-Ala-Ala-4-nitroanilide (pH 7.9, 37°C); Homo sapiens [Eklund 2012b]
- 0.00031 mM-1 s-1 for Ala-Ala-Phe-4-nitroanilide (pH 6.8, 37°C); Homo sapiens [Eklund 2012b]
- 0.00033 mM-1 s-1 for Ala-Ala-Ala-4-nitroanilide (pH 6.4, 37°C); Drosophila melanogaster [Eklund 2012b]
- 0.00033 mM-1 s-1 for Ala-Ala-Phe-4-nitroanilide (pH 7.9, 37°C); Homo sapiens [Eklund 2012b]
- 0.00037 mM-1 s-1 for Ala-Ala-Phe-4-nitroanilide (pH 7.6, 37°C); Homo sapiens [Eklund 2012b]
- 0.0005 mM-1 s-1 for Ala-Ala-Ala-4-nitroanilide (pH 8.3, 37°C); Drosophila melanogaster [Eklund 2012b]
- 0.00056 mM-1 s-1 for Ala-Ala-Phe-4-nitroanilide (pH 6.8, 37°C); Drosophila melanogaster [Eklund 2012b]
- 0.00056 mM-1 s-1 for Ala-Ala-Phe-4-nitroanilide (pH 8.3, 37°C); Drosophila melanogaster [Eklund 2012b]
- 0.00082 mM-1 s-1 for Ala-Ala-Phe-4-nitroanilide (pH 7.9, 37°C); Drosophila melanogaster [Eklund 2012b]
- 0.0009 mM-1 s-1 for Ala-Ala-Ala-4-nitroanilide (pH 6.8, 37°C); Drosophila melanogaster [Eklund 2012b]
- 0.00098 mM-1 s-1 for Ala-Ala-Phe-4-nitroanilide (pH 7.6, 37°C); Drosophila melanogaster [Eklund 2012b]
- 0.001 mM-1 s-1 for Ala-Ala-Ala-4-nitroanilide (pH 7.9, 37°C); Drosophila melanogaster [Eklund 2012b]
- 0.0015 mM-1 s-1 for Ala-Ala-Ala-4-nitroanilide (pH 7.6, 37°C); Drosophila melanogaster [Eklund 2012b]
- 0.0018 mM-1 s-1 for Ala-Ala-Phe-4-nitroanilide (pH 6.4, 37°C); Mus musculus [Eklund 2012b]
- 0.0025 mM-1 s-1 for Ala-Ala-Phe-4-nitroanilide (pH 8.3, 37°C); Mus musculus [Eklund 2012b]
- 0.0026 mM-1 s-1 for Ala-Ala-Ala-4-nitroanilide (pH 7.9, 37°C); Mus musculus [Eklund 2012b]
- 0.0028 mM-1 s-1 for Ala-Ala-Phe-4-nitroanilide (pH 6.8, 37°C); Mus musculus [Eklund 2012b]
- 0.0029 mM-1 s-1 for Ala-Ala-Ala-4-nitroanilide (pH 6.4, 37°C); Mus musculus [Eklund 2012b]
- 0.0031 mM-1 s-1 for Ala-Ala-Phe-4-nitroanilide (pH 7.9, 37°C); Mus musculus [Eklund 2012b]
- 0.0035 mM-1 s-1 for Ala-Ala-Phe-4-nitroanilide (pH 7.6, 37°C); Mus musculus [Eklund 2012b]
- 0.0038 mM-1 s-1 for Ala-Ala-Ala-4-nitroanilide (pH 7.6, 37°C); Mus musculus [Eklund 2012b]
- 0.0039 mM-1 s-1 for Ala-Ala-Ala-4-nitroanilide (pH 6.8, 37°C); Mus musculus [Eklund 2012b]
- 10 mM-1 s-1 for L-Ala-L-Ala-L-Ala 4-nitroanilide (mutant H267A, pH 6.8, 37°C); Mus musculus [Eklund 2012b]
- 10 mM-1 s-1 for L-Ala-L-Ala-L-Phe 4-nitroanilide (mutant H267A, pH 7.9, 37°C); Mus musculus [Eklund 2012b]
- 1000 mM-1 s-1 for L-Ala-L-Ala-L-Ala 4-nitroanilide (wild-type, pH 7.9, 37°C); Drosophila melanogaster [Eklund 2012b]
- 11 mM-1 s-1 for L-Ala-L-Ala-L-Ala 4-nitroanilide (mutant H267A, pH 7.6, 37°C); Mus musculus [Eklund 2012b]
- 12 mM-1 s-1 for L-Ala-L-Ala-L-Phe 4-nitroanilide (mutant D387G, pH 7.9, 37°C); Drosophila melanogaster [Eklund 2012b]
- 13 mM-1 s-1 for L-Ala-L-Ala-L-Phe 4-nitroanilide (mutant H267A, pH 6.8, 37°C); Mus musculus [Eklund 2012b]
- 138 mM-1 s-1 for L-Ala-L-Ala-L-Ala 4-nitroanilide (pH 6.4, 37°C); Homo sapiens [Eklund 2012b]
- 14 mM-1 s-1 for L-Ala-L-Ala-L-Ala 4-nitroanilide (mutant H267A, pH 8.3, 37°C); Mus musculus [Eklund 2012b]
- 15 mM-1 s-1 for L-Ala-L-Ala-L-Phe 4-nitroanilide (mutant E331Q, pH 6.4, 37°C); Mus musculus [Eklund 2012b]
- 15 mM-1 s-1 for L-Ala-L-Ala-L-Phe 4-nitroanilide (mutant E331Q, pH 7.9, 37°C); Mus musculus [Eklund 2012b]
- 1500 mM-1 s-1 for L-Ala-L-Ala-L-Ala 4-nitroanilide (wild-type, pH 7.6, 37°C); Drosophila melanogaster [Eklund 2012b]
- 16.5 mM-1 s-1 for L-Ala-L-Ala-L-Phe 4-nitroanilide (mutant H267A, pH 7.6, 37°C); Mus musculus [Eklund 2012b]
- 160 mM-1 s-1 for L-Ala-L-Ala-L-Ala 4-nitroanilide (pH 8.3, 37°C); Homo sapiens [Eklund 2012b]
- 17 mM-1 s-1 for L-Ala-L-Ala-L-Phe 4-nitroanilide (mutant E331Q, pH 6.8, 37°C); Mus musculus [Eklund 2012b]
- 1800 mM-1 s-1 for L-Ala-L-Ala-L-Phe 4-nitroanilide (wild-type, pH 6.4, 37°C); Mus musculus [Eklund 2012b]
- 190 mM-1 s-1 for L-Ala-L-Ala-L-Phe 4-nitroanilide (wild-type, pH 6.4, 37°C); Drosophila melanogaster [Eklund 2012b]
- 20 mM-1 s-1 for L-Ala-L-Ala-L-Ala 4-nitroanilide (mutant H267A, pH 7.9, 37°C); Mus musculus [Eklund 2012b]
- 20 mM-1 s-1 for L-Ala-L-Ala-L-Phe 4-nitroanilide (mutant E331Q, pH 7.6, 37°C); Mus musculus [Eklund 2012b]
- 21 mM-1 s-1 for L-Ala-L-Ala-L-Ala 4-nitroanilide (mutant D387G, pH 6.4, 37°C); Drosophila melanogaster [Eklund 2012b]
- 21 mM-1 s-1 for L-Ala-L-Ala-L-Ala 4-nitroanilide (mutant D387G, pH 7.9, 37°C); Drosophila melanogaster [Eklund 2012b]
- 2100 mM-1 s-1 for L-Ala-L-Ala-L-Ala 4-nitroanilide (wild-type, pH 6.4, 37°C); Mus musculus [Eklund 2012b]
- 22 mM-1 s-1 for L-Ala-L-Ala-L-Phe 4-nitroanilide (mutant D387G, pH 6.8, 37°C); Drosophila melanogaster [Eklund 2012b]
- 23 mM-1 s-1 for L-Ala-L-Ala-L-Phe 4-nitroanilide (mutant D387G, pH 7.6, 37°C); Drosophila melanogaster [Eklund 2012b]
- 230 mM-1 s-1 for L-Ala-L-Ala-L-Phe 4-nitroanilide (pH 6.4, 37°C); Homo sapiens [Eklund 2012b]
- 250 mM-1 s-1 for L-Ala-L-Ala-L-Phe 4-nitroanilide (pH 8.3, 37°C); Homo sapiens [Eklund 2012b]
- 2500 mM-1 s-1 for L-Ala-L-Ala-L-Phe 4-nitroanilide (wild-type, pH 8.3, 37°C); Mus musculus [Eklund 2012b]
- 2600 mM-1 s-1 for L-Ala-L-Ala-L-Ala 4-nitroanilide (wild-type, pH 8.3, 37°C); Mus musculus [Eklund 2012b]
- 280 mM-1 s-1 for L-Ala-L-Ala-L-Ala 4-nitroanilide (pH 7.6, 37°C); Homo sapiens [Eklund 2012b]
- 2800 mM-1 s-1 for L-Ala-L-Ala-L-Phe 4-nitroanilide (wild-type, pH 6.8, 37°C); Mus musculus [Eklund 2012b]
- 2900 mM-1 s-1 for L-Ala-L-Ala-L-Ala 4-nitroanilide (wild-type, pH 6.8, 37°C); Mus musculus [Eklund 2012b]
- 3.4 mM-1 s-1 for L-Ala-L-Ala-L-Ala 4-nitroanilide (mutant E331Q, pH 8.3, 37°C); Mus musculus [Eklund 2012b]
- 3.82 mM-1 s-1 for L-Ala-L-Ala-L-Phe 4-nitroanilide (mutant H267A, pH 6.4, 37°C); Mus musculus [Eklund 2012b]
- 30 mM-1 s-1 for L-Ala-L-Ala-L-Ala 4-nitroanilide (mutant D387G, pH 6.8, 37°C); Drosophila melanogaster [Eklund 2012b]
- 30 mM-1 s-1 for L-Ala-L-Ala-L-Phe 4-nitroanilide (mutant D387G, pH 6.4, 37°C); Drosophila melanogaster [Eklund 2012b]
- 300 mM-1 s-1 for L-Ala-L-Ala-L-Ala 4-nitroanilide (pH 6.8, 37°C); Homo sapiens [Eklund 2012b]
- 300 mM-1 s-1 for L-Ala-L-Ala-L-Ala 4-nitroanilide (pH 7.9, 37°C); Homo sapiens [Eklund 2012b]
- 310 mM-1 s-1 for L-Ala-L-Ala-L-Phe 4-nitroanilide (pH 6.8, 37°C); Homo sapiens [Eklund 2012b]
- 3100 mM-1 s-1 for L-Ala-L-Ala-L-Phe 4-nitroanilide (wild-type, pH 7.9, 37°C); Mus musculus [Eklund 2012b]
- 330 mM-1 s-1 for L-Ala-L-Ala-L-Ala 4-nitroanilide (wild-type, pH 6.4, 37°C); Drosophila melanogaster [Eklund 2012b]
- 330 mM-1 s-1 for L-Ala-L-Ala-L-Phe 4-nitroanilide (pH 7.9, 37°C); Homo sapiens [Eklund 2012b]
- 3500 mM-1 s-1 for L-Ala-L-Ala-L-Phe 4-nitroanilide (wild-type, pH 7.6, 37°C); Mus musculus [Eklund 2012b]
- 36 mM-1 s-1 for L-Ala-L-Ala-L-Ala 4-nitroanilide (mutant D387G, pH 7.6, 37°C); Drosophila melanogaster [Eklund 2012b]
- 370 mM-1 s-1 for L-Ala-L-Ala-L-Phe 4-nitroanilide (pH 7.6, 37°C); Homo sapiens [Eklund 2012b]
- 3800 mM-1 s-1 for L-Ala-L-Ala-L-Ala 4-nitroanilide (wild-type, pH 7.9, 37°C); Mus musculus [Eklund 2012b]
- 3900 mM-1 s-1 for L-Ala-L-Ala-L-Ala 4-nitroanilide (wild-type, pH 7.6, 37°C); Mus musculus [Eklund 2012b]
- 48.9 mM-1 s-1 for Ala-Ala-Phe-4-nitroanilide (pH 7.5, 37°C, recombinant enzyme); Kitasatospora herbaricolor [Ekino 2018]
- 5 mM-1 s-1 for L-Ala-L-Ala-L-Ala 4-nitroanilide (mutant H267A, pH 6.4, 37°C); Mus musculus [Eklund 2012b]
- 500 mM-1 s-1 for L-Ala-L-Ala-L-Ala 4-nitroanilide (wild-type, pH 8.3, 37°C); Drosophila melanogaster [Eklund 2012b]
- 560 mM-1 s-1 for L-Ala-L-Ala-L-Phe 4-nitroanilide (wild-type, pH 6.8, 37°C); Drosophila melanogaster [Eklund 2012b]
- 560 mM-1 s-1 for L-Ala-L-Ala-L-Phe 4-nitroanilide (wild-type, pH 8.3, 37°C); Drosophila melanogaster [Eklund 2012b]
- 6 mM-1 s-1 for L-Ala-L-Ala-L-Ala 4-nitroanilide (mutant D387G, pH 8.3, 37°C); Drosophila melanogaster [Eklund 2012b]
- 6 mM-1 s-1 for L-Ala-L-Ala-L-Phe 4-nitroanilide (mutant D387G, pH 8.3, 37°C); Drosophila melanogaster [Eklund 2012b]
- 6 mM-1 s-1 for L-Ala-L-Ala-L-Phe 4-nitroanilide (mutant E331Q, pH 8.3, 37°C); Mus musculus [Eklund 2012b]
- 6.7 mM-1 s-1 for L-Ala-L-Ala-L-Ala 4-nitroanilide (mutant E331Q, pH 7.9, 37°C); Mus musculus [Eklund 2012b]
- 7.1 mM-1 s-1 for L-Ala-L-Ala-L-Phe 4-nitroanilide (mutant H267A, pH 8.3, 37°C); Mus musculus [Eklund 2012b]
- 8 mM-1 s-1 for L-Ala-L-Ala-L-Ala 4-nitroanilide (mutant E331Q, pH 6.8, 37°C); Mus musculus [Eklund 2012b]
- 820 mM-1 s-1 for L-Ala-L-Ala-L-Phe 4-nitroanilide (wild-type, pH 7.9, 37°C); Drosophila melanogaster [Eklund 2012b]
- 9 mM-1 s-1 for L-Ala-L-Ala-L-Ala 4-nitroanilide (mutant E331Q, pH 6.4, 37°C); Mus musculus [Eklund 2012b]
- 9.6 mM-1 s-1 for L-Ala-L-Ala-L-Ala 4-nitroanilide (mutant E331Q, pH 7.6, 37°C); Mus musculus [Eklund 2012b]
- 900 mM-1 s-1 for L-Ala-L-Ala-L-Ala 4-nitroanilide (wild-type, pH 6.8, 37°C); Drosophila melanogaster [Eklund 2012b]
- 980 mM-1 s-1 for L-Ala-L-Ala-L-Phe 4-nitroanilide (wild-type, pH 7.6, 37°C); Drosophila melanogaster [Eklund 2012b]

Specific activity:
- 0.068 µmol/min/mg (recombinant enzyme from cell lysate, at 37°C); Mus musculus [Lindas 2008]
- 0.15 µmol/min/mg; Rattus norvegicus [Balöw 1983]
- 12 µmol/min/mg (after 8fold purification, at 37°C); Mus musculus [Lindas 2008]
- 15.7 µmol/min/mg (pH 7.5, 37°C, purified recombinant enzyme, substrate Ala-Ala-Phe-4-nitroanilide); Kitasatospora herbaricolor [Ekino 2018]
- 4.245 µmol/min/mg; Homo sapiens [Balöw 1986]
- 5.4 µmol/min/mg; Rattus norvegicus [Balöw 1986]

Function:
- evolution (the enzyme belongs to the peptidase S8 family. TY-21 TPP shows no homology with mammalian TPPII, but shows relatively higher homology with TPP S (49%). Alignment of the protein sequences of TY-21 TPP with TPP S and subtilisin reveal three conserved regions around the catalytic triad in the active site in these enzymes that are specific for subtilisin); Kitasatospora herbaricolor [Ekino 2018]
- malfunction (cell lines from primary fibroblasts are generated having conditional (floxed) TPPII alleles, transformed with both the c-myc and H-ras oncogenes. TPPII is deleted using retroviral self-deleting Cre recombinase. Clonally derived TPPIIflox/flox and TPPII-/- transformed fibroblasts show no influences of TPPII expression on basal cell survival and proliferation, nor on radiation-induced p53 activation, p21 induction, cell cycle arrest, apoptosis, or clonogenic cell death); Mus musculus [Tsurumi 2009]
- malfunction (suppression of TPP2 expression with shRNA significantly inhibits cellular proliferation compared with the control cells); Homo sapiens [Usukura 2013]
- physiological function (TPP II is involved in the fertilization process. The increased intercellular Ca2+ level induced by TPPII antagonists via RyR3 (ryanodine receptor) represents a mechanism of activation of sperm); Mus musculus [Zhou 2013]
- physiological function (TPP2 inhibition indirectlybut rapidly decreases the levels of active, diphosphorylated extracellular signal-regulated kinase ERK1 and ERK2 in the nucleus, thereby down-regulating signal transduction downstream of growth factors and mitogenic stimuli. TPP2 inhibition of neurons in the hippocampus leads to an excessive strengthening of synapses); Homo sapiens [Wiemhoefer 2015]
- physiological function (TPPII, assembles to form a spindle-shaped complex of about 6 MDa. Dependent on protein concentration, TPPII has a distinct tendency for polymorphism. Two different assembly states (36-mers and 32-mers) coexist as well as occasional extended forms with longer strands. TPPII and 26S proteasomes spatially associate in agreement with TPPII's role in postproteasomal degradation); Rattus norvegicus [Fukuda 2017]
- physiological function (in the absence of proteasome inhibitor BSc2118, TPPII is diffusely dispersed within the cytoplasm of C-26 colon adenocarcinoma cells. The proteasome and ubiquitin-rich perinuclear region do not display enhanced TPPII staining. When proteasome function is impaired by the inhibitor, TPPII associates more closely with both the proteasome and polyubiquitinated. TPPII is dynamically recruited into the developing aggresome: TPPII in the early aggresome is dispersed within the central part but subsequently aggregated on the surface of this structure); Mus musculus [Bialy 2019]
- physiological function (isoform TPPII can regulate sperm maturation by modulating intracellular Ca2+ stores via the type 3 ryanodine receptor. Tripeptidyl peptidase II antagonists strongly activate the cAMP/PKA signaling pathway that drives sperm capacitation-associated protein tyrosine phosphorylation. In the absence of Ca2+, TPPII antagonists elevate the intracellular Ca2+ levels in sperm, resulting in a marked improvement in sperm movement, capacitation, acrosome reaction, and the in vitro fertilizing ability. This antagonist-induced release of intracellular Ca2+ can be blocked by the inhibitors of ryanodine receptors which are the main intracellular Ca2+ channels responsible for releasing stored Ca2+); Mus musculus [Zhou 2013]
- physiological function (isoform TPPII physically interacts with the tumor suppressor MYBBP1A and the cell cycle regulator protein CDK2. HEK-293 cells overexpressing TPPII form highly enzymatically active oligomeric complexes, and the cytoplasmic interaction frequency of TPPII with MYBBP1A increases with the protein expression of TPPII in serum-free cell growth conditions. A specific reversible inhibitor of TPPII, butabindide, suppresses the cytoplasmic interactions of TPPII and MYBBP1A both in control HEK-293 and cells overexpressing murine TPPII. A gene expression study during anoikis shows that overexpression of TPP II decreases mRNA expression level of MYBBP1A at the cell detachment conditions); Homo sapiens [Nahalkova 2014]
- physiological function (it is demonstrated that both, the proteasome and TPPII play a role in the processing of Listeria monocytogenes-derived antigenic peptides); Mus musculus [Grauling-Halama 2009]
- physiological function (tripeptidyl peptidases (TPPs) are unique exopeptidases that cleave tripeptide units from oligopeptides or polypeptides. It is required to degrade unnecessary proteins in cells for sustaining life. In this process, TPP plays an important role and is present in lysosomes and the cytosol. There are two kinds of TPPs in mammals, TPPI (EC 3.4.14.9) and TPPII (EC 3.4.14.10)); Kitasatospora herbaricolor [Ekino 2018]

Expression:
- up-regulated (TPP2 mRNA and protein are significantly up-regulated in oral squamous cell carcinoma-derived cells compared with human normal oral keratinocytes); Homo sapiens [Usukura 2013]
- up-regulated (highly up-regulated in oral squamous cell carcinoma-derived cells); Homo sapiens [Usukura 2013]

Localisation:
- radiation does not lead to nuclear translocation of TPPII; Mus musculus [Firat 2009]
- cytosol; Rattus norvegicus, Homo sapiens, Mus musculus [Balöw 1983, Balöw 1986, Wilson 1993, Tomkinson 1994b, Naujokat 2007, Levengood 2008, Hong 2007, Bhutani 2007, Basler 2007, Endert 2008, Marcilla 2008, Lindas 2007, Guil 2006, Huai 2008, Firat 2009, Schnurr 2009, Tsurumi 2009]
- extracellular; Kitasatospora herbaricolor [Ekino 2018]
- lysosome; Mus musculus [Tye 2009]
- membrane (PTP-A is secreted to the surface of the outer membrane); Porphyromonas gingivalis [Oda 2008]
- membrane (cerebral); Rattus norvegicus [Ganellin 2005]
- membrane (cholecystokinin-8-inactivating peptidase is a membrane bound isoform); Rattus norvegicus [Renn 1998]
- membrane (inner cytoplasmic membrane); Mus musculus, Homo sapiens, Rattus norvegicus [Naujokat 2007]

Source tissue:
- tissue distribution; Rattus norvegicus [Balöw 1986]
- 293 cell; Homo sapiens [Guil 2006]
- basal ganglion; Rattus norvegicus, Macaca fascicularis [Radu 2006]
- blood; Rattus norvegicus [Balöw 1986]
- brain; Rattus norvegicus [Naujokat 2007]
- brain (TPPII mRNA might be affected following schizophrenia); Homo sapiens [Radu 2006]
- brain (high amounts of TPPII mRNA are detected in neocortex, especially in the frontal region and the hippocampus); Rattus norvegicus, Macaca fascicularis [Radu 2006]
- Burkitt lymphoma cell; Homo sapiens [Anton 2008]
- Burkitt lymphoma cell line; Homo sapiens [Naujokat 2007]
- C1R-B27 cell; Homo sapiens [Marcilla 2008]
- Ca9-22 cell; Homo sapiens [Usukura 2013]
- callus; Arabidopsis sp. [Book 2005]
- cell culture (the extracellular enzyme is produced by the bacterium Streptomyces herbaricolor strain TY-21 during the late stationary growth phase); Kitasatospora herbaricolor [Ekino 2018]
- central nervous system; Rattus norvegicus [Tomkinson 1995]
- cerebellum; Rattus norvegicus, Macaca fascicularis [Renn 1998, Radu 2006]
- cerebral cortex; Homo sapiens, Rattus norvegicus [Wilson 1993, Radu 2006, Ganellin 2005]
- Colon-26 cell (murine colon adenocarcinoma cell); Mus musculus [Bialy 2019]
- commercial preparation; Homo sapiens [Eklund 2012b]
- EL-4 cell; Mus musculus [Naujokat 2007, Firat 2009]
- embryo; Drosophila sp. (in: flies) [Rockel 2005]
- embryo (higher specific activity in extracts from embryos as compared with adult); Drosophila melanogaster [Renn 1998]
- erythrocyte; Homo sapiens, Gallus gallus, Sus scrofa, Oryctolagus cuniculus, Platyrrhini, Equus caballus [Tomkinson 1987, Balöw 1986, Bal๖w 1987, Tomkinson 1990, Tomkinson 1994a, Harris 1990, Tomkinson 2000, Levengood 2008, Eklund 2012b, Schoenegge 2012, Wiemhoefer 2015]
- fibroblast; Mus musculus [Huai 2008, Tsurumi 2009]
- gastrocnemius (gastrocnemius muscle bearing MAC16 tumour); Mus musculus [Chand 2005]
- heart; Rattus norvegicus [Balöw 1986]
- HEK-293 cell; Homo sapiens [Basler 2007, Lindas 2007, Nahalkova 2014]
- HeLa cell; Homo sapiens [Bhutani 2007, Nahalkova 2014]
- hepatocyte; Rattus norvegicus [Balöw 1983]
- hippocampus; Rattus norvegicus, Macaca fascicularis [Radu 2006, Fukuda 2017]
- HO-1-N-1 cell; Homo sapiens [Usukura 2013]
- HSC-2 cell; Homo sapiens [Usukura 2013]
- HSC-3 cell; Homo sapiens [Usukura 2013]
- HSC-4 cell; Homo sapiens [Usukura 2013]
- K-562 cell; Homo sapiens [Nahalkova 2014]
- kidney; Rattus norvegicus [Balöw 1986]
- leaf; Arabidopsis sp. [Book 2005]
- liver; Rattus norvegicus, Homo sapiens, Gallus gallus, Sus scrofa, Bos taurus, Oryctolagus cuniculus [Balöw 1983, Balöw 1986, Bal๖w 1987]
- lymphoma cell; Homo sapiens [Hong 2007]
- mastocytoma cell; Mus musculus [Tomkinson 1994b]
- MEL-JUSO cell; Homo sapiens [Reits 2004]
- monocyte-derived dendritic cell; Homo sapiens [Schnurr 2009]
- neuron; Rattus norvegicus [Fukuda 2017]
- oral squamous cell carcinoma cell; Homo sapiens [Usukura 2013]
- reticulocyte (from newborn Hooded Lister rats); Rattus norvegicus [Bal๖w 1987]
- root; Arabidopsis sp. [Book 2005]
- seedling (green); Arabidopsis sp. [Book 2005]
- serum; Homo sapiens [Preuss 2007]
- silique; Arabidopsis sp. [Book 2005]
- skeletal muscle; Rattus norvegicus [Balöw 1986]
- spermatozoon (TPPII is located on the sperm acrosomal region); Mus musculus [Zhou 2013]
- spleen; Rattus norvegicus [Balöw 1986]
- spleen (CD8 T cell lines specific are generated from spleen cells from Listeria monocytogenes-infected BALB/c mice 2 weeks after infection); Mus musculus [Grauling-Halama 2009]
- splenocyte; Mus musculus [Huai 2008]
- T-lymphocyte; Mus musculus [Huai 2008]
- testis; Homo sapiens, Mus musculus [Preuss 2007, Zhou 2013]
- tooth enamel; Mus musculus [Tye 2009]

References:
[Balöw 1983] Balöw, R.M.; Ragnarsson, U.; Zetterquist, Ö. Tripeptidyl aminopeptidase in the extralysosomal fraction of rat liver (1983), J. Biol. Chem., 258, 11622-11628.
[Tomkinson 1987] Tomkinson, B.; Wernstedt, C.; Hellman, U.; Zetterquist, Ö. Active site of tripeptidyl peptidase II from human erythrocytes is of the subtilisin type (1987), Proc. Natl. Acad. Sci. USA, 84, 7508-7512.
[Balöw 1986] Balöw, R.M.; Tomkinson, B.; Ragnarsson, U.; Zetterquist, Ö. Purification, substrate specificity, and classification of tripeptidyl peptidase II (1986), J. Biol. Chem., 261, 2409-2417.
[Bal๖w 1987] Bal๖w, R.M.; Eriksson, I. Tripeptidyl peptidase II in haemolysates and liver homogenates of various species (1987), Biochem. J., 241, 75-80.
[Tomkinson 1990] Tomkinson, B.; Zetterquist, Ö. Immunological cross-reactivity between human tripeptidyl peptidase II and fibronectin (1990), Biochem. J., 267, 149-154.
[Tomkinson 1994a] Tomkinson, B.; Grehn, L.; Fransson, B.; Zetterquist, ?. Use of a dehydroalanine-containing peptide as an efficient inhibitor of tripeptidyl peptidase II (1994), Arch. Biochem. Biophys., 314, 276-279.
[Tomkinson 1995] Tomkinson, B.; Nyberg, F. Distribution of tripeptidyl-peptidase II in the central nervous system of rat (1995), Neurochem. Res., 20, 1443-1447.
[Wilson 1993] Wilson, C.; Gibosn, A.M.; McDermott, J.R. Purification and characterization of tripeptidylpeptidase-II from post-mortem human brain (1993), Neurochem. Res., 18, 743-749.
[Harris 1990] Harris, J.; Tomkinson, B. Electron microscopical and biochemical studies on the oligomeric states of human erythrocyte tripeptidyl peptidase-II (1990), Micron Microsc. Acta, 21, 77-89.
[Tomkinson 1994b] Tomkinson, B. Characterization of cDNA for murine tripeptidyl-peptidase II reveals alternative splicing [published erratum appears in Biochem J 1995 Mar 15;306(Pt 3):880] (1994), Biochem. J., 304, 517-523.
[Tomkinson 2000] Tomkinson, B. Association and dissociation of the tripeptidyl-peptidase II complex as a way of regulating the enzyme activity (2000), Arch. Biochem. Biophys., 376, 275-280.
[Renn 1998] Renn, S.C.; Tomkinson, B.; Taghert, P.H. Characterization and cloning of tripeptidyl peptidase II from the fruit fly, Drosophila melanogaster (1998), J. Biol. Chem., 273, 19173-19182.
[Radu 2006] Radu, D.; Tomkinson, B.; Zachrisson, O.; Weber, G.; de Belleroche, J.; Hirsch, S.; Lindefors, N. Overlapping regional distribution of CCK and TPPII mRNAs in Cynomolgus monkey brain and correlated levels in human cerebral cortex (BA 10) (2006), Brain Res., 1104, 175-182.
[Chand 2005] Chand, A.; Wyke, S.M.; Tisdale, M.J. Effect of cancer cachexia on the activity of tripeptidyl-peptidase II in skeletal muscle (2005), Cancer Lett., 218, 215-222.
[Reits 2004] Reits, E.; Neijssen, J.; Herberts, C.; Benckhuijsen, W.; Janssen, L.; Drijfhout, J.W.; Neefjes, J. A major role for TPPII in trimming proteasomal degradation products for MHC class I antigen presentation (2004), Immunity, 20, 495-506.
[Ganellin 2005] Ganellin, C.R.; Bishop, P.B.; Bambal, R.B.; Chan, S.M.; Leblond, B.; Moore, A.N.; Zhao, L.; Bourgeat, P.; Rose, C.; Vargas, F.; Schwartz, J.C. Inhibitors of tripeptidyl peptidase II. 3. Derivation of butabindide by successive structure optimizations leading to a potential general approach to designing exopeptidase inhibitors (2005), J. Med. Chem., 48, 7333-7342.
[Book 2005] Book, A.J.; Yang, P.; Scalf, M.; Smith, L.M.; Vierstra, R.D. Tripeptidyl peptidase II. An oligomeric protease complex from Arabidopsis (2005), Plant Physiol., 138, 1046-1057.
[Rockel 2005] Rockel, B.; Peters, J.; Mueller, S.A.; Seyit, G.; Ringler, P.; Hegerl, R.; Glaeser, R.M.; Baumeister, W. Molecular architecture and assembly mechanism of Drosophila tripeptidyl peptidase II (2005), Proc. Natl. Acad. Sci. USA, 102, 10135-10140.
[Naujokat 2007] Naujokat, C.; Fuchs, D.; Berges, C. Adaptive modification and flexibility of the proteasome system in response to proteasome inhibition (2007), Biochim. Biophys. Acta, 1773, 1389-1397.
[Levengood 2008] Levengood, M.R.; van der Donk, W.A. Use of lantibiotic synthetases for the preparation of bioactive constrained peptides (2008), Bioorg. Med. Chem. Lett., 18, 3025-3028.
[Hong 2007] Hong, X.; Lei, L.; Kuenert, B.; Naredla, R.; Applequist, S.E.; Grandien, A.; Glas, R. Tripeptidyl-peptidase II controls DNA damage responses and in vivo gamma-irradiation resistance of tumors (2007), Cancer Res., 67, 7165-7174.
[Bhutani 2007] Bhutani, N.; Venkatraman, P.; Goldberg, A.L. Puromycin-sensitive aminopeptidase is the major peptidase responsible for digesting polyglutamine sequences released by proteasomes during protein degradation (2007), EMBO J., 26, 1385-1396.
[Basler 2007] Basler, M.; Groettrup, M. No essential role for tripeptidyl peptidase II for the processing of LCMV-derived T cell epitopes (2007), Eur. J. Immunol., 37, 896-904.
[Endert 2008] Endert, P. Role of tripeptidyl peptidase II in MHC class I antigen processing - the end of controversies? (2008), Eur. J. Immunol., 38, 609-613.
[Marcilla 2008] Marcilla, M.; Villasevil, E.M.; de Castro, J.A. Tripeptidyl peptidase II is dispensable for the generation of both proteasome-dependent and proteasome-independent ligands of HLA-B27 and other class I molecules (2008), Eur. J. Immunol., 38, 631-639.
[Lindas 2007] Lindas, A.C.; Tomkinson, B. Characterization of the promoter of the gene encoding human tripeptidyl-peptidase II and identification of upstream silencer elements (2007), Gene, 393, 62-69.
[Preuss 2007] Preuss, K.D.; Held, G.; Kubuschok, B.; Hung, C.Z.; Malatsidze, N.; Wagner, M.; Pfreundschuh, M. Identification of antigenic targets of paraproteins by expression cloning does not support a causal role of chronic antigenic stimulation in the pathogenesis of multiple myeloma and MGUS (2007), Int. J. Cancer, 121, 459-461.
[Guil 2006] Guil, S.; Rodriguez-Castro, M.; Aguilar, F.; Villasevil, E.M.; Anton, L.C.; Del Val, M. Need for tripeptidyl-peptidase II in major histocompatibility complex class I viral antigen processing when proteasomes are detrimental (2006), J. Biol. Chem., 281, 39925-39934.
[Huai 2008] Huai, J.; Firat, E.; Nil, A.; Million, D.; Gaedicke, S.; Kanzler, B.; Freudenberg, M.; van Endert, P.; Kohler, G.; Pahl, H.L.; Aichele, P.; Eichmann, K.; Niedermann, G. Activation of cellular death programs associated with immunosenescence-like phenotype in TPPII knockout mice (2008), Proc. Natl. Acad. Sci. USA, 105, 5177-5182.
[Anton 2008] Anton, L.C.; Villasevil, E.M. Is there an alternative to the proteasome in cytosolic protein degradation? (2008), Biochem. Soc. Trans., 36, 839-842.
[Lindas 2008] Lindas, A.C.; Eriksson, S.; Jozsa, E.; Tomkinson, B. Investigation of a role for Glu-331 and Glu-305 in substrate binding of tripeptidyl-peptidase II (2008), Biochim. Biophys. Acta, 1784, 1899-1907.
[Firat 2009] Firat, E.; Tsurumi, C.; Gaedicke, S.; Huai, J.; Niedermann, G. Tripeptidyl peptidase II plays a role in the radiation response of selected primary cell types but not based on nuclear translocation and p53 Sstabilization (2009), Cancer Res., 69, 3325-3331.
[Tye 2009] Tye, C.E.; Lorenz, R.L.; Bartlett, J.D. Lysosomal protease expression in mature enamel (2009), Cells Tissues Organs, 189, 111-114.
[Schnurr 2009] Schnurr, M.; Orban, M.; Robson, N.C.; Shin, A.; Braley, H.; Airey, D.; Cebon, J.; Maraskovsky, E.; Endres, S. ISCOMATRIX adjuvant induces efficient cross-presentation of tumor antigen by dendritic cells via rapid cytosolic antigen delivery and processing via tripeptidyl peptidase II (2009), J. Immunol., 182, 1253-1259.
[Oda 2008] Oda, H.; Saiki, K.; Tonosaki, M.; Yajima, A.; Konishi, K. Participation of the secreted dipeptidyl and tripeptidyl aminopeptidases in asaccharolytic growth of Porphyromonas gingivalis (2008), J. Periodont. Res., 44, 362-267.
[Tsurumi 2009] Tsurumi, C.; Firat, E.; Gaedicke, S.; Huai, J.; Mandal, P.K.; Niedermann, G. Viability and DNA damage responses of TPPII-deficient Myc- and Ras-transformed fibroblasts (2009), Biochem. Biophys. Res. Commun., 386, 563-568.
[Grauling-Halama 2009] Grauling-Halama, S.; Bahr, U.; Schenk, S.; Geginat, G. Role of tripeptidyl peptidase II in the processing of Listeria monocytogenes-derived MHC class I-presented antigenic peptides (2009), Microbes Infect., 11, 795-802.
[Nahalkova 2014] Nahalkova, J.; Tomkinson, B. TPPII, MYBBP1A and CDK2 form a protein-protein interaction network (2014), Arch. Biochem. Biophys., 564, 128-135.
[Eklund 2012b] Eklund, S.; Lindas, A.C.; Hamnevik, E.; Widersten, M.; Tomkinson, B. Exploring the active site of tripeptidyl-peptidase II through studies of pH dependence of reaction kinetics (2012), Biochim. Biophys. Acta, 1824, 561-570.
[Usukura 2013] Usukura, K.; Kasamatsu, A.; Okamoto, A.; Kouzu, Y.; Higo, M.; Koike, H.; Sakamoto, Y.; Ogawara, K.; Shiiba, M.; Tanzawa, H.; Uzawa, K. Tripeptidyl peptidase II in human oral squamous cell carcinoma (2013), J. Cancer Res. Clin. Oncol., 139, 123-130.
[Zhou 2013] Zhou, Y.; Ru, Y.; Wang, C.; Wang, S.; Zhou, Z.; Zhang, Y. Tripeptidyl peptidase II regulates sperm function by modulating intracellular Ca(2+) stores via the ryanodine receptor (2013), PLoS ONE, 8, e66634.
[Schoenegge 2012] Schoenegge, A.M.; Villa, E.; Foerster, F.; Hegerl, R.; Peters, J.; Baumeister, W.; Rockel, B. The structure of human tripeptidyl peptidase II as determined by a hybrid approach (2012), Structure, 20, 593-603.
[Ekino 2018] Ekino, K.; Yonei, S.; Oyama, H.; Oka, T.; Nomura, Y.; Shin, T. Cloning, purification, and characterization of tripeptidyl peptidase from Streptomyces herbaricolor TY-21 (2018), Appl. Biochem. Biotechnol., 184, 239-252 .
[Bialy 2019] Bialy, L.P.; Kuckelkorn, U.; Henklein, P.; Fayet, J.; Wilczynski, G.M.; Kaminski, A.; Mlynarczuk-Bialy, I. Changes in spatio-temporal localization of tripeptidyl peptidase II (TPPII) in murine colon adenocarcinoma cells during aggresome formation a microscopy study based on a novel fluorescent proteasome inhibitor (2019), Histol. Histopathol., 34, 359-372 .
[Wiemhoefer 2015] Wiemhoefer, A.; Stargardt, A.; van der Linden, W.A.; Renner, M.C.; van Kesteren, R.E.; Stap, J.; Raspe, M.A.; Tomkinson, B.; Kessels, H.W.; Ovaa, H.; Overkleeft, H.S.; Florea, B.; Reits, E.A. Tripeptidyl peptidase II mediates levels of nuclear phosphorylated ERK1 and ERK2 (2015), Mol. Cell. Proteomics, 14, 2177-2193 .
[Fukuda 2017] Fukuda, Y.; Beck, F.; Plitzko, J.M.; Baumeister, W. In situ structural studies of tripeptidyl peptidase II (TPPII) reveal spatial association with proteasomes (2017), Proc. Natl. Acad. Sci. USA, 114, 4412-4417 .